Organism: Homo sapiens

Regulation collected from pathway and interaction resources:
CEBPA (CCAAT/enhancer-binding protein alpha) induces transcription of [this gene product] [ExTRI, NTNU.Curated; PMID 19584269]

Target: hsa-miR-661
Identifier: MIMAT0003324